Compound: O-Phospho-L-homoserine
KEGG compound C01102

Properties
Formula: C4H10NO6P
Exact mass: 199.0246
Mol weight: 199.10

Reactions
O-Phospho-L-homoserine + H2O <=> L-Threonine + Orthophosphate (R01466, EC 4.2.3.1)
ATP + L-Homoserine <=> ADP + O-Phospho-L-homoserine (R01771, EC 2.7.1.39)
O-Phospho-L-homoserine + L-Cysteine <=> L-Cystathionine + Orthophosphate (R13363, EC 2.5.1.160)

Pathways
Glycine, serine and threonine metabolism (map00260)
Cysteine and methionine metabolism (map00270)
Metabolic pathways (map01100)
Biosynthesis of secondary metabolites (map01110)
Microbial metabolism in diverse environments (map01120)
Biosynthesis of amino acids (map01230)

Modules
Threonine biosynthesis, aspartate => homoserine => threonine (M00018)

Cross-references
PubChem: 4336
KNApSAcK: C00007385
NIKKAJI: J2.731.281K
